Organism: Francisella tularensis subsp. holarctica (strain OSU18)

Member: Bifunctional protein FolD, gene folD (FTH_0386), UniProt Q0BNF1, EC 1.5.1.5, 3.5.4.9
  (6R)-5,10-methylene-5,6,7,8-tetrahydrofolate + NADP(+) = (6R)-5,10-methenyltetrahydrofolate + NADPH [RHEA:22812]
  (6R)-5,10-methenyltetrahydrofolate + H2O = (6R)-10-formyltetrahydrofolate + H(+) [RHEA:23700]
  Evidence for the pathway: by sequence model
Member: Serine hydroxymethyltransferase, gene glyA (FTH_0705), UniProt Q0BMN1, EC 2.1.2.1
  (6R)-5,10-methylene-5,6,7,8-tetrahydrofolate + glycine + H2O = (6S)-5,6,7,8-tetrahydrofolate + L-serine [RHEA:15481]
  Cofactors: pyridoxal 5'-phosphate
  Location: Cytoplasm
  Function: Catalyzes the reversible interconversion of serine and glycine with tetrahydrofolate (THF) serving as the one-carbon carrier. This reaction serves as the major source of one-carbon groups required for the biosynthesis of purines, thymidylate, methionine, and other important biomolecules. Also exhibits THF-independent aldolase activity toward beta-hydroxyamino acids, producing glycine and aldehydes, via a retro-aldol mechanism.
  Evidence for the pathway: by sequence model

Pathway: tetrahydrofolate interconversion (one-carbon metabolism) in Francisella tularensis subsp. holarctica (strain OSU18).
